Transcription regulator BrsR serves as a network hub of natural competence protein–protein interactions in Streptococcus mutans
The transcription regulator BrsR serves as a network hub of natural competence protein–protein interactions in Streptococcus mutans. Hua Qin, et al. Proc Natl Acad Sci U S A. 2021 Sep 28;118(39):e2106048118. PMC8488657, F7

Genetic end product inhibition model of BrsR-dependent, natural competence stimulation. The proximal ComRS early competence regulatory system triggers the production of ComX proteins, which are exceptionally labile because of their efficient degradation by the Clp protease. When the BrsRM LRS is activated, positive feedback autoregulation results in a rapid increase in BrsR abundance, triggering the moonlighting anti-adaptor ability of BrsR to form BrsR–ComX heteromeric complexes that antagonize the Clp-dependent proteolysis of ComX. This substantially increases the half-life of ComX, resulting in ComX accumulation, increased ComX-dependent transcription of late competence genes, and ultimately, higher levels of natural competence. A functionally diverse set of late competence enzymes and structural proteins, such as DprA, ComYA, SsbB, etc., all have moonlighting adaptor abilities mediated by heteromeric complex formation with BrsR. Consequently, after the late competence proteins have been produced, the large number of newly synthesized BrsR-binding partners shifts the BrsR-binding equilibrium to disfavor ComX interactions and instead promote the creation of various BrsR–late competence protein heteromeric complexes. The resulting unbound ComX then reverts back to its basal state of low intrinsic stability, ending the production of nascent late competence proteins. In addition, BrsR–late competence protein heteromeric complexes deplete BrsR levels in the cell by antagonizing BrsR-positive feedback autoregulation of the brsRM operon, as well as by serving as adaptor proteins to stimulate the Clp-dependent degradation of extant BrsR proteins. The depletion of BrsR triggered by the terminal products of the competence genetic pathway resets the regulatory circuit, allowing for subsequent rounds of BrsR-dependent competence stimulation. This figure was partially created using BioRender.com.
